Organism: Mus musculus

Components:
1. Ppp4c (Serine/threonine-protein phosphatase 4 catalytic subunit, UniProt P97470)
2. Ppp4r2 (Serine/threonine-protein phosphatase 4 regulatory subunit 2, UniProt Q0VGB7)

EC: 3.1.3.16
Rhea reactions: RHEA:47004, RHEA:20629
Evidence: biological system reconstruction evidence based on orthology evidence used in manual assertion (ECO:0005544)

Complex: PPP4C-PPP4R2 protein phosphatase 4 complex
Complex Portal accession: CPX-163
Also called: PPP4C-PPP4R2 PP4 complex

PP2A-type phosphatase implicated in a variety of critical biological processes.

Gene Ontology: protein phosphatase 4 complex (GO:0030289); phosphoprotein phosphatase activity (GO:0004721); manganese ion binding (GO:0030145)